Isopentenyl diphosphate biosynthesis via DXP pathway in Burkholderia pseudomallei (strain 1026b)

Class: Isoprenoid biosynthesis

Sub-pathway: isopentenyl diphosphate from 1-deoxy-D-xylulose 5-phosphate
Step 6 of 6: 4-hydroxy-3-methylbut-2-enyl diphosphate reductase, gene ispH (BP1026B_II2333), UniProt I1WW99, EC 1.17.7.4
  isopentenyl diphosphate + 2 oxidized [2Fe-2S]-[ferredoxin] + H2O = (2E)-4-hydroxy-3-methylbut-2-enyl diphosphate + 2 reduced [2Fe-2S]-[ferredoxin] + 2 H(+) [RHEA:24488]
  dimethylallyl diphosphate + 2 oxidized [2Fe-2S]-[ferredoxin] + H2O = (2E)-4-hydroxy-3-methylbut-2-enyl diphosphate + 2 reduced [2Fe-2S]-[ferredoxin] + 2 H(+) [RHEA:24825]
  Cofactors: [4Fe-4S] cluster
  Evidence for the pathway: by sequence model
